UgtR regulon
Thermotoga petrophila RKU-1, RegPrecise 3

Biological process: Sugar utilization
Regulator family: RpiR
Regulator locus tag: Tpet_1541
Regulog: UgtR - Thermotogales
Regulator type: Transcription factor
Regulation mode: repressor
Size: 8 genes in 1 operons
Method: comparative genomics reconstruction; positions are relative to the first gene's start codon

Regulated operons:
Operon ugtE-ugtF-ugtG-ugtK-TM1231-TM1230-TM1229-ugtR
  Site: GTAGAAAATTTTCTAT at -29 (score 6.2)
  ugtE (Tpet_1534): hypothetical sugar ABC transporter, solute-binding protein UgtE
  ugtF (Tpet_1535): hypothetical sugar ABC transporter, membrane protein UgtF
  ugtG (Tpet_1536): hypothetical sugar ABC transporter, membrane protein UgtG
  ugtK (Tpet_1537): hypothetical sugar ABC transporter, ATP-binding protein UgtK
  TM1231 (Tpet_1538): alpha-mannosidase-related protein, family 38
  TM1230 (Tpet_1539): glycosyl transferase group 1
  TM1229 (Tpet_1540): glycosyl transferase family 2
  ugtR (Tpet_1541): predicted sugar catabolic transcriptional regulator UgtR, RpiR family
